Organism: Homo sapiens
Category: Metabolic

Proteins
5'-nucleotidase (NT5E, P21589)

Compounds and other labels in the diagram
1-Methylhistidine

Pathway: thyroid (PW122317)